# 2alpha-Fluoro-17beta-hydroxyandrost-4-en-3-one
KEGG compound C15276
Also called: 2alpha-Fluorotestosterone

## Properties
Formula: C19H27FO2
Exact mass: 306.1995
Mol weight: 306.41

## Cross-references
PubChem: 17396273
NIKKAJI: J2.792.348H
